Caption: The putative biosynthetic pathway for stephacidin A (14) and notoamide natural products. (a). The early stage in stephacidin and notaomide biosynthesis. 25 serves as the common precursor to 13 and 14. 13 is then converted into 11 and 12. Substrates used in NotC studies were labeled in blue. (b). Notoamide A (9) and B (10) are possibly derived from 14. The solid arrows represent reactions that have been confirmed with bioinformatic analysis, biochemical analysis, or precursor incorporation experiments, while the dashed arrows indicate proposed biosynthetic steps. The red symbol X indicates the reaction is not supported by the current study.
Paper: Genome-based Characterization of Two Prenylation Steps in the Assembly of the Stephacidin and Notoamide Anticancer Agents in a Marine-derived Aspergillus sp. Yousong Ding, et al. J Am Chem Soc. ;132(36):12733-12740. PMC2941195, S2
Pathway figure: The putative biosynthetic pathway for stephacidin A (14) and notoamide natural products
